# KLHL12
Organism: Homo sapiens

Complexes listed under this subunit:
1. KLHL12 x2, PEF1 x2 [PDB; PDB:8rbh]
2. KLHL12 x4, PLEKHA4 x4 [PDB; PDB:8oio]